indole glucosinolate activation (herbivore attack)

Organisms with evidence: Arabidopsis thaliana
Source: PlantCyc 17.0

Reaction steps:
1. glucobrassicin + H2O => (indol-3-yl)-N-(sulfonatooxy)methanimidothioate + D-glucopyranose + H+ (EC 3.2.1.147; RXN-1444)
   enzyme: indol-3-ylmethylglucosinolate glucohydrolase [Arabidopsis thaliana], encoded by PEN2 (AT2G44490)
2. (indol-3-yl)-N-(sulfonatooxy)methanimidothioate => indolylmethylisothiocyanate + sulfate (RXNQT-4350; spontaneous)
3. indolylmethylisothiocyanate => indole-3-carbinonium ion + isothiocyanate (RXN-18230)
   no enzyme is linked to this step in the database
4. indole-3-carbinonium ion + H2O => indole-3-carbinol + H+ (RXNQT-4352; spontaneous)
5. indole-3-carbinol + an oxidized electron carrier => indole-3-carbaldehyde + a reduced two electron carrier (EC 1.1; RXNQT-4355; spontaneous)
6. indole-3-carbaldehyde => indole-3-carboxylate (RXN-12205)
   no enzyme is linked to this step in the database
7. indole-3-carbinol + L-cysteine => indol-3-ylmethyl-L-cysteine + H2O (RXNQT-4357; spontaneous)
   follows step 4
8. indole-3-carbinol + glutathione => indol-3-ylmethyl-glutathione + H2O (RXNQT-4356; spontaneous)
   follows step 4
9. indole-3-carbinol + indole-3-carbinol => 3,3'-di(indol-3-yl)methane + formaldehyde + H2O (RXNQT-4353; spontaneous)
   follows step 4
10. (indol-3-yl)-N-(sulfonatooxy)methanimidothioate => (indol-3-yl)acetonitrile + sulfate + sulfur(0) (EC 4.8.1.5; RXNQT-4351)
   no enzyme is linked to this step in the database
   follows step 1
11. (indol-3-yl)acetonitrile + 2 H2O => (indol-3-yl)acetate + ammonium (EC 3.5.5.1; RXN-1404)
   enzyme: indole-3-acetonitrile nitrilase [Arabidopsis thaliana], encoded by AT3G44310; evidence: PMID 19268331, 11060302, 11525507, 12430025, 18842274. Note: There are four isoforms of nitrilase in Arabidopsis thaliana. NIT1, NIT2, and NIT3 have similar enzymatic activities based on in vitro experiments [PMID 11525507, 12430025], whereas NIT4 has a different pattern of activity. NIT1 can convert indole-3-acetonitrile (IAN) to indole-3-acetic acid (IAA). NIT1 can also catalyze the formation of indole-3-acetamide (IAM) from IAN in vitro with a ratio of roughly 85% IAA: 15% IAM formation. In vitro assays of NIT1 indicates that IAN is not the preferred substrate of this enzyme. Rather, 3-phenylpropionitrile, most likely a glucosinolate turn-over product in Arabidopsis, is the preferred substrate. Thus the physiological role of NIT1 in IAA biosynthesis and its importance in other metabolic processes is not clear.
   enzyme: nitrilase [Zea mays], gene not recorded; evidence: PMID 18182427. Note: The heteromer with another nitrilase, NIT1, acquires a new activity, beta-cyanoalanine hydrolysis.
   enzyme: NIT1 [Zea mays], encoded by Zm00001d017352. Note: Little activity with indole-3-acetonitrile under conditions where NIT2 is active. The heterodimer with NIT2 acquires a new activity, beta-cyanoalanine hydrolysis.
   enzyme: indole-3-acetonitrile nitrilase [Arabidopsis thaliana], encoded by NIT4 (AT5G22300)
   enzyme: indole-3-acetonitrile nitrilase [Arabidopsis thaliana], gene not recorded (protein indole-3-acetonitrile nitrile hydratase / indole-3-acetonitrile nitrilase); evidence: PMID 11060302, 11525507, 12430025, 18842274. Note: There are four isoforms of nitrilase in Arabidopsis thaliana. NIT1, NIT2, and NIT3 have similar enzymatic activities based on in vitro experiments [PMID 11525507, 12430025], whereas NIT4 has a different pattern of activity. NIT3 can convert indole-3-acetonitrile (IAN) to indole-3-acetic acid (IAA). NIT3 can also catalyze the formation of indole-3-acetamide (IAM) from IAN in vitro with a ratio of roughly 65% IAA: 35% IAM formation. In vitro assays of NIT3 indicates that IAN is not the preferred substrate of this enzyme. Rather, 3-phenylpropionitrile, most likely a glucosinolate turn-over product in Arabidopsis, is the preferred substrate. Thus the physiological role of NIT3 in IAA biosynthesis and its importance in other metabolic processes is not clear.
   enzyme: indole-3-acetonitrile nitrilase [Arabidopsis thaliana], gene not recorded (protein indole-3-acetonitrile nitrile hydratase / indole-3-acetonitrile nitrilase); evidence: PMID 11060302, 11525507, 12430025, 18842274. Note: There are four isoforms of nitrilase in Arabidopsis thaliana. NIT1, NIT2, and NIT3 have similar enzymatic activities based on in vitro experiments [PMID 11525507, 12430025], whereas NIT4 has a different pattern of activity. NIT2 can convert indole-3-acetonitrile (IAN) to indole-3-acetic acid (IAA). NIT2 can also catalyze the formation of indole-3-acetamide (IAM) from IAN in vitro with a ratio of roughly 75% IAA: 25% IAM formation. In vitro assays of NIT2 indicates that IAN is not the preferred substrate of this enzyme. Rather, 3-phenylpropionitrile, most likely a glucosinolate turn-over product in Arabidopsis, is the preferred substrate. Thus the physiological role of NIT2 in IAA biosynthesis and its importance in other metabolic processes is not clear.
   enzyme: nitrilase [Zea mays], encoded by Zm00001d017352
12. (indol-3-yl)acetate => indole-3-carboxylate (RXN-12206)
   no enzyme is linked to this step in the database
13. indole-3-carbinonium ion + L-ascorbate => ascorbigen (RXNQT-4358; spontaneous)
   follows step 3

Genes (4): PEN2, AT3G44310, Zm00001d017352, NIT4

Identifier: PWYQT-4476
Pathway class: Glucosinolate Activation
Expected taxonomic range: Brassicales
References: PMID 18346197, 19095900

Summary:
Glucosinolates are beta-thio-glucosides. They are found prominently in the order Capparales, which includes cabbage, mustard, oilseed rape, broccoli, and the model plant Arabidopsis. In addition to be responsible for the typical sharp taste and odor of many glucosinolate-producing plants, glucosinolates play an important role in plant defense. In plant herbivore defense, upon insect chewing on the plant tissues, glucosinolates are hydrolyzed and broken down to toxic compounds by the myrosinase (beta-thioglucoside glucohydrolase) system. In this process, bioactive isothiocyanate, simple nitrile and epithionitrile are produced from aliphatic glucosinolates, whereas, only isothiocyante and simple nitrile are produced from indole glucosinolates [PMID 18346197]. Additionally, indole glucosinolates can be hydrolyzed in vivo in living plant cells by the specific myrosinase PEN2-dependent pathway indole glucosinolate breakdown (active in intact plant cell). The hydrolysis products in the PEN2- pathway are different from the insect chewing induced indole glucosinolate degradation, and are found bioactive in broad-spectrum antifungal defense [PMID 19095900]. The insect chewing-induced pathway, as depicted here, is independent of the previously characterized myrosinases TGG1 and TGG2, as tgg1 tgg2 double mutants excreted a similar metabolite profile as the wild type plants [PMID 18346197].
